SNX27 (Homo sapiens): relations recorded in PhosphoSitePlus

SNX27 has its phosphorylation controlled by MAPK11 [PMID 19664994, 20363803, 20393185, 22617229, 23186163, 23312004 and 8 more]; MAPK14 [PMID 19664994, 20363803, 20393185, 22617229, 23186163, 23312004 and 8 more].